Compound: Crotonaldehyde
KEGG compound C19377
Also called: 2-Butenal

[Properties]
- Formula: C4H6O
- Exact mass: 70.0419
- Mol weight: 70.09

[Cross-references]
- CAS: 4170-30-3
- PubChem: 124490049
- ChEBI: 41607
- PDB-CCD: CRD[PDBj]
